Dikicioglu2018 - Genome-scale metabolic model of Saccharomyces cerevisiae including comprehensive iron metabolism network (BioModels MODEL1709260000): Thiamine metabolism
Organism: Saccharomyces cerevisiae S288C
8 reactions and 8 genes.
The model assigns no subsystems; reactions are grouped by the KEGG pathway of their KEGG reaction, so a group may be only a fragment of its pathway.

reaction | equation | compartment | EC | gene rule | PMID
r_0556: hydroxyethylthiazole kinase | 5-(2-hydroxyethyl)-4-methylthiazole + ATP -> 4-methyl-5-(2-phosphonooxyethyl)thiazole + ADP + H+ | cytoplasm | - | THI6 [YPL214C] | -
r_1036: thiamine-phosphate diphosphorylase | 4-amino-2-methyl-5-diphosphomethylpyrimidine + 4-methyl-5-(2-phosphonooxyethyl)thiazole + H+ -> diphosphate + TMP | cytoplasm | - | THI6 [YPL214C] | -
r_0561: hydroxymethylpyrimidine kinase (ATP) | 4-amino-5-hydroxymethyl-2-methylpyrimidine + ATP -> 4-amino-2-methyl-5-phosphomethylpyrimidine + ADP + H+ | cytoplasm | - | THI20 [YOL055C] or THI21 [YPL258C] or THI22 [YPR121W] | -
r_0903: phosphomethylpyrimidine kinase | 4-amino-2-methyl-5-phosphomethylpyrimidine + ATP -> 4-amino-2-methyl-5-diphosphomethylpyrimidine + ADP | cytoplasm | - | THI20 [YOL055C] or THI21 [YPL258C] or THI22 [YPR121W] | 10383756
r_1033: thiamin phosphatase | H2O + TMP -> phosphate + thiamine | extracellular | - | PHO3 [YBR092C] | -
r_1034: thiamine diphosphokinase | ATP + thiamine -> AMP + H+ + TDP | cytoplasm | - | THI80 [YOR143C] | -
r_1035: thiamine-diphosphate kinase | ATP + TDP -> ADP + TTP | cytoplasm | - | THI80 [YOR143C] | -
r_1348: incorporation of sulphur onto empty scaffold | L-cysteine + empty scaffold -> L-alanine + S-sulfanyl scaffold | mitochondrion | - | NFS1 [YCL017C] or ISD11 [YER048W-A] | 10406803

Genes: THI6, THI20, THI21, THI22, PHO3, THI80, NFS1, ISD11